Reaction: H2O + Ceftazidime <-> Substituted beta-amino acid (SABIO-RK)

Bacteroides fragilis: beta-lactamase (EC 3.5.2.6), ccrA (P25910). Source: Biochemical characterization of the metallo-beta-lactamase CcrA from Bacteroides fragilis TAL3636 (PMID 1510410).
  - H2O + Ceftazidime => Substituted beta-amino acid; rate law Michaelis-Menten; recombinant; pH 7.2, 25 °C; Km(Ceftazidime) 0.00047 M, kcat 130 s^-1
Bacteroides fragilis: beta-lactamase (EC 3.5.2.6), ccrA (P25910). Source: High-yield expression, purification, and characterization of active, soluble Bacteroides fragilis metallo-beta-lactamase, CcrA (PMID 9126607).
  - Ceftazidime + H2O => Substituted beta-amino acid; rate law Michaelis-Menten; recombinant; pH 7, 25 °C; Km(Ceftazidime) 0.00034 M, concentration(unknown compound) 1.2e-09 M, kcat 140 s^-1
Enterobacter cloacae: beta-lactamase (EC 3.5.2.6).
  - H2O + Ceftazidime => Substituted beta-amino acid; recombinant; pH 7, 30 °C; kcat/Km(Ceftazidime) 2000 M^-1 s^-1, kcat 0.065 s^-1, Km(Ceftazidime) 2.8e-05 M
  - Ceftazidime + H2O => Substituted beta-amino acid; rate law Michaelis-Menten; recombinant; pH 7, 30 °C; kcat/Km(Ceftazidime) 3300 M^-1 s^-1, kcat 0.007 s^-1
Enterobacter cloacae: beta-lactamase (EC 3.5.2.6), nmcA (P52663). Source: A kinetic study of NMC-A beta-lactamase, an Ambler class A carbapenemase also hydrolyzing cephamycins (PMID 8807798).
  - H2O + Ceftazidime => Substituted beta-amino acid; recombinant; pH 7, 37 °C; kcat/Km(Ceftazidime) 0.0522 M^-1 s^-1, Km(Ceftazidime) 9e-05 M, kcat 4.7 s^-1
Escherichia coli: beta-lactamase (EC 3.5.2.6).
  - Ceftazidime + H2O => Substituted beta-amino acid; recombinant; pH 7, 30 °C; Km(Ceftazidime) 0.0079 M, kcat 21 s^-1, kcat/Km(Ceftazidime) 1300 M^-1 s^-1
  - Ceftazidime + H2O => Substituted beta-amino acid; recombinant; kcat/Km(Ceftazidime) 2e+05 M^-1 s^-1, kcat 56 ± 8 s^-1, Km(Ceftazidime) 0.000226 ± 1.8e-05 M
  - Ceftazidime + H2O => Substituted beta-amino acid; recombinant; kcat/Km(Ceftazidime) 4e+05 M^-1 s^-1, Km(Ceftazidime) 0.000247 ± 2.4e-05 M, kcat 105 ± 13 s^-1
  - H2O + Ceftazidime => Substituted beta-amino acid; pH 7, 37 °C; kcat 18 ± 3.6 s^-1, kcat/Km(Ceftazidime) 1e+05 M^-1 s^-1, Km(Ceftazidime) 0.0002 ± 6e-05 M
  - H2O + Ceftazidime => Substituted beta-amino acid; rate law Michaelis-Menten; recombinant; pH 7, 22 °C; kcat/Km(Ceftazidime) 40 ± 21 M^-1 s^-1, kcat 0.008 ± 0.003 s^-1, concentration(Ceftazidime) 2e-05 to 0.0001 M, Km(Ceftazidime) 0.0002 ± 0.0001 M
Escherichia coli: beta-lactamase (EC 3.5.2.6). Source: CMT-type beta-lactamase TEM-125, an emerging problem for extended-spectrum beta-lactamase detection (PMID 16801418).
  - H2O + Ceftazidime => Substituted beta-amino acid; recombinant; Km(Ceftazidime) 0.000254 ± 2.4e-05 M, kcat 11.1 ± 1 s^-1, kcat/Km(Ceftazidime) 4e+04 M^-1 s^-1
Escherichia coli: beta-lactamase (EC 3.5.2.6), blaTEM-125 (Q6GWS8). Source: CMT-type beta-lactamase TEM-125, an emerging problem for extended-spectrum beta-lactamase detection (PMID 16801418).
  - H2O + Ceftazidime => Substituted beta-amino acid; recombinant; kcat/Km(Ceftazidime) 1.2e+04 M^-1 s^-1, kcat 3.7 ± 0.5 s^-1, Km(Ceftazidime) 0.000318 ± 3e-05 M
Escherichia coli: beta-lactamase (EC 3.5.2.6), bla (Q8KSA6). Source: Molecular and kinetic comparison of the novel extended-spectrum beta-lactamases CTX-M-25 and CTX-M-26 (PMID 15561863).
  - H2O + Ceftazidime => Substituted beta-amino acid; recombinant; pH 7, 37 °C; Km(Ceftazidime) 1.3e-05 M, kcat 33 s^-1, kcat/Km(Ceftazidime) 2.6e+06 M^-1 s^-1
Escherichia coli: beta-lactamase (EC 3.5.2.6), bla (Q9S169). Source: A new SHV-derived extended-spectrum beta-lactamase (SHV-24) that hydrolyzes ceftazidime through a single-amino-acid substitution (D179G) in the -loop (PMID 10817740).
  - H2O + Ceftazidime => Substituted beta-amino acid; recombinant; pH 7, 30 °C; Vmax/Km(Ceftazidime) 2.383e-06 s^-1, Vmax 7.167e-10 M s^-1, Km(Ceftazidime) 3e-05 M
  - Ceftazidime + H2O => Substituted beta-amino acid; inhibited by Clavulanic acid; rate law Inhibition; recombinant; pH 7, 30 °C; Ki(Clavulanic acid) 3.7e-08 M
Klebsiella pneumoniae: beta-lactamase (EC 3.5.2.6).
  - Ceftazidime + H2O => Substituted beta-amino acid; rate law Michaelis-Menten; recombinant; pH 7, 30 °C; kcat/Km(Ceftazidime) 3.102e+06 ± 1.786e+05 M^-1 s^-1, kcat 119.2 ± 0.4356 s^-1, Km(Ceftazidime) 3.843e-05 ± 2.435e-06 M
Klebsiella pneumoniae: beta-lactamase (EC 3.5.2.6), blaCTX-M-26 (Q8GD10). Source: Molecular and kinetic comparison of the novel extended-spectrum beta-lactamases CTX-M-25 and CTX-M-26 (PMID 15561863).
  - H2O + Ceftazidime => Substituted beta-amino acid; recombinant; pH 7, 37 °C; kcat 0.015 s^-1, Km(Ceftazidime) 0.0033 M
Morganella morganii: beta-lactamase (EC 3.5.2.6).
  - H2O + Ceftazidime => Substituted beta-amino acid; rate law Michaelis-Menten; recombinant; pH 7, 30 °C; Km(Ceftazidime) 9e-07 ± 4e-08 M, kcat 0.04 ± 0.002 s^-1, kcat/Km(Ceftazidime) 4.5e+04 ± 2000 M^-1 s^-1
Mycobacterium tuberculosis: beta-lactamase (EC 3.5.2.6), blaC (P9WKD3). Source: Irreversible inhibition of the Mycobacterium tuberculosis beta-lactamase by clavulanate (PMID 17915954).
  - Ceftazidime + H2O => Substituted beta-amino acid; rate law Michaelis-Menten; recombinant; Km(Ceftazidime) 0.00028 ± 4e-05 M, kcat/Km(Ceftazidime) 123.3 ± 28.33 M^-1 s^-1, concentration(unknown compound) 1.7e-09 to 3e-07 M, kcat 0.03333 ± 0.005 s^-1
Proteus mirabilis: beta-lactamase (EC 3.5.2.6), Q9F0F5. Source: Characterization of a new extended-spectrum beta-lactamase (TEM-87) isolated in Proteus mirabilis during an Italian survey (PMID 11850290).
  - Ceftazidime + H2O => Substituted beta-amino acid; rate law Michaelis-Menten; recombinant; pH 7, 30 °C; kcat 23 s^-1, Km(Ceftazidime) 9.4e-05 M, kcat/Km(Ceftazidime) 2.4e+05 M^-1 s^-1
Providencia stuartii: beta-lactamase (EC 3.5.2.6), bla TEM-60 (O68473). Source: Biochemical characterization of laboratory mutants of extended-spectrum beta-lactamase TEM-60 (PMID 15328132).
  - Ceftazidime + H2O => Substituted beta-amino acid
  values for mutant P51L, pH 7.0, 30.0 °C: Km(Ceftazidime) 8e-05 M, kcat(Ceftazidime) 60 s^-1, kcat/Km(Ceftazidime) 7.5e+05 M^-1 s^-1
Providencia stuartii: beta-lactamase (EC 3.5.2.6), bla TEM-60 (O68473). Source: Ceftazidime and aztreonam resistance in Providencia stuartii: characterization of a natural TEM-derived extended-spectrum beta-lactamase, TEM-60 (PMID 9624494).
  - Ceftazidime + H2O => Substituted beta-amino acid; rate law Michaelis-Menten; recombinant; Km(Ceftazidime) 5.9e-05 M, kcat/Km(Ceftazidime) 2e+05 M^-1 s^-1, kcat 12 s^-1
Pseudomonas aeruginosa: beta-lactamase (EC 3.5.2.6).
  - Ceftazidime + H2O => Substituted beta-amino acid; rate law Michaelis-Menten; recombinant; pH 7, 30 °C; Km(Ceftazidime) 0.003519 ± 0.00041 M, kcat 70 ± 7.2 s^-1, kcat/Km(Ceftazidime) 1.99e+04 ± 340 M^-1 s^-1
Pseudomonas aeruginosa: beta-lactamase (EC 3.5.2.6), blaVIM-13 (Q2HY42). Source: Characterization of the new metallo-beta-lactamase VIM-13 and its integron-borne gene from a Pseudomonas aeruginosa clinical isolate in Spain (PMID 18644957).
  - Ceftazidime + H2O => Substituted beta-amino acid; cofactor Zn2+; rate law Michaelis-Menten; recombinant; pH 7.5, 25 °C; Km(Ceftazidime) 0.000509 ± 0.00012 M, kcat/Km(Ceftazidime) 1.9e+04 M^-1 s^-1, concentration(Zn2+) 5e-05 M, kcat 10 ± 1 s^-1
Pseudomonas aeruginosa: beta-lactamase (EC 3.5.2.6), blaVIM (Q9XAY4). Source: Characterization of the new metallo-beta-lactamase VIM-13 and its integron-borne gene from a Pseudomonas aeruginosa clinical isolate in Spain (PMID 18644957).
  - Ceftazidime + H2O => Substituted beta-amino acid; cofactor Zn2+; rate law Michaelis-Menten; recombinant; pH 7.5, 25 °C; kcat 42 ± 9.6 s^-1, kcat/Km(Ceftazidime) 3.7e+04 M^-1 s^-1, Km(Ceftazidime) 0.001132 ± 0.00032 M, concentration(Zn2+) 5e-05 M
Pseudomonas putida: beta-lactamase (EC 3.5.2.6), blaVIM-6 (Q8GCU7). Source: Characterisation of the metallo-beta-lactamase VIM-6 and its genetic support (PMID 18757180).
  - Ceftazidime + H2O => Substituted beta-amino acid; rate law Michaelis-Menten; recombinant; 30 °C; kcat/Km(Ceftazidime) 2.1e+05 M^-1 s^-1, kcat 12 s^-1, Km(Ceftazidime) 5.8e-05 M
Serratia fonticola: beta-lactamase (EC 3.5.2.6), P80545. Source: Characterization and amino acid sequence analysis of a new oxyimino cephalosporin-hydrolyzing class A beta-lactamase from Serratia fonticola CUV (PMID 9300809).
  - Ceftazidime + H2O => Substituted beta-amino acid; rate law Michaelis-Menten; recombinant; pH 7, 37 °C; kcat/Km(Ceftazidime) 6e+04 M^-1 s^-1, kcat 30 s^-1, Km(Ceftazidime) 0.0005 M
Serratia marcescens: beta-lactamase (EC 3.5.2.6), P52699. Source: Molecular characterization of an enterobacterial metallo beta-lactamase found in a clinical isolate of Serratia marcescens that shows imipenem resistance (PMID 8141584).
  - Ceftazidime + H2O => Substituted beta-amino acid; cofactor Zn2+; rate law Michaelis-Menten; recombinant; pH 7, 30 °C; concentration(Zn2+) 0.0001 M, Km(Ceftazidime) 1.24e-06 M
Shewanella algae: beta-lactamase (EC 3.5.2.6), blaOXA-55 (Q6VCW0). Source: Genetic and biochemical characterization of a chromosome-encoded carbapenem-hydrolyzing ambler class D beta-lactamase from Shewanella algae (PMID 15105119).
  - H2O + Ceftazidime => Substituted beta-amino acid; recombinant; pH 7, 30 °C; kcat/Km(Ceftazidime) 500 M^-1 s^-1, kcat 2 s^-1, Km(Ceftazidime) 0.0047 M